picrotoxinin
Mus musculus, Comparative Toxicogenomics Database, MeSH C022961

Picrotoxinin results in increased phosphorylation of protein:
- Mapk1, Mapk3 (PMID 21278053)

Picrotoxinin results in decreased expression of protein:
- Esr1 (PMID 21278053)
